asterrate biosynthesis

Source: MetaCyc pathway diagram

Processes:
1. 2 H+ + O2 + 2 sulochrin => 2 (-)-bisdechlorogeodin + 2 H2O
   catalysed by: sulochrin oxidase (inhibited by diethyldithiocarbamate)
2. H2O + (+)-bisdechlorogeodin => H+ + asterrate
3. O2 + 2 H+ + 2 sulochrin => 2 H2O + 2 (+)-bisdechlorogeodin
   catalysed by: sulochrin oxidase (sulochrin oxidase, subunit, sulochrin oxidase, subunit) (inhibited by diethyldithiocarbamate); dihydrogeodin oxidase / sulochrin oxidase (inhibited by diethyldithiocarbamate)

Identifier: PWY-7080
